# NID1
Organism: Homo sapiens
Identifier: P14543
Protein name: Nidogen-1

Regulation collected from pathway and interaction resources:
MAPK1 (Mitogen-activated protein kinase 1) acts on NID1 [SIGNOR, iPTMnet; PMID 22028470]
AR (Androgen receptor) regulates transcription of NID1 [HTRIdb; PMID 20610535]
FOXP3 (Forkhead box protein P3) regulates transcription of NID1 [HTRIdb; PMID 20554955]
MYC (Myc proto-oncogene protein) induces transcription of NID1 [DoRothEA-A, HOCOMOCO, HTRI, HTRIdb, RegNetwork, TRED, DoRothEA confidence A; PMID 12695333]
TRIM28 (Transcription intermediary factor 1-beta) regulates transcription of NID1 [PAZAR; PMID 17542650]
hsa-miR-29b targets the mRNA of NID1 [miRTarBase; PMID 20971881]
Phosphorylation at Ser333 by MAPK1 [SIGNOR; PMID 22028470]
Binding partners, no direction known: FBLN1 [BioGRID, HINT, HPRD; PMID 9299350, 8354280, 9278415]; FBLN2 [HINT, HPRD, SPIKE; PMID 33961781, 7500359, 11493006, 16713569]; HSPG2 [HPRD, SPIKE; PMID 11493006, 11574465, 16713569]; NID1 [HINT, HPRD; PMID 8354280, 9278415, 9299350]; SKIL [HPRD, SPIKE; PMID 15231748]

Intercellular roles and location: ecm, extracellular, ligand, secreted